Organism: Homo sapiens

Regulation collected from pathway and interaction resources:
- AR (Androgen receptor) regulates transcription of [this gene product] [HTRIdb; PMID 20610535]

Intercellular roles and location: intracellular

Target: LDHAL6B
Identifier: Q9BYZ2
Protein name: L-lactate dehydrogenase A-like 6B